Pathway: L-histidine biosynthesis
Organism: Brucella anthropi (strain ATCC 49188 / DSM 6882 / CCUG 24695 / JCM 21032 / LMG 3331 / NBRC 15819 / NCTC 12168 / Alc 37) (Ochrobactrum anthropi)

Class: Amino-acid biosynthesis

Sub-pathway: L-histidine from 5-phospho-alpha-D-ribose 1-diphosphate
Step 1 of 9: ATP phosphoribosyltransferase, gene hisG (Oant_3019), UniProt A6X3C3, EC 2.4.2.17
  1-(5-phospho-beta-D-ribosyl)-ATP + diphosphate = 5-phospho-alpha-D-ribose 1-diphosphate + ATP [RHEA:18473]
  Location: Cytoplasm
  Evidence for the pathway: by sequence model
Step 1 of 9: ATP phosphoribosyltransferase regulatory subunit, gene hisZ (Oant_3018), UniProt A6X3C2
  Location: Cytoplasm
  Function: Required for the first step of histidine biosynthesis. May allow the feedback regulation of ATP phosphoribosyltransferase activity by histidine.
  Evidence for the pathway: by sequence model
Step 2 of 9: Phosphoribosyl-ATP pyrophosphatase, gene hisE (Oant_0833), UniProt A6WX51, EC 3.6.1.31
  1-(5-phospho-beta-D-ribosyl)-ATP + H2O = 1-(5-phospho-beta-D-ribosyl)-5'-AMP + diphosphate + H(+) [RHEA:22828]
  Location: Cytoplasm
  Evidence for the pathway: by sequence model
Step 3 of 9: Phosphoribosyl-AMP cyclohydrolase, gene hisI (Oant_2159), UniProt A6X0X1, EC 3.5.4.19
  1-(5-phospho-beta-D-ribosyl)-5'-AMP + H2O = 1-(5-phospho-beta-D-ribosyl)-5-[(5-phospho-beta-D-ribosylamino)methylideneamino]imidazole-4-carboxamide [RHEA:20049]
  Cofactors: Mg(2+), Zn(2+)
  Location: Cytoplasm
  Function: Catalyzes the hydrolysis of the adenine ring of phosphoribosyl-AMP.
  Evidence for the pathway: by sequence model
Step 4 of 9: 1-(5-phosphoribosyl)-5-[(5-phosphoribosylamino)methylideneamino] imidazole-4-carboxamide isomerase, gene hisA (Oant_0835), UniProt A6WX53, EC 5.3.1.16
  1-(5-phospho-beta-D-ribosyl)-5-[(5-phospho-beta-D-ribosylamino)methylideneamino]imidazole-4-carboxamide = 5-[(5-phospho-1-deoxy-D-ribulos-1-ylimino)methylamino]-1-(5-phospho-beta-D-ribosyl)imidazole-4-carboxamide [RHEA:15469]
  Location: Cytoplasm
  Evidence for the pathway: by sequence model
Step 5 of 9: Imidazole glycerol phosphate synthase subunit HisF, gene hisF (Oant_0834), UniProt A6WX52, EC 4.3.2.10
  5-[(5-phospho-1-deoxy-D-ribulos-1-ylimino)methylamino]-1-(5-phospho-beta-D-ribosyl)imidazole-4-carboxamide + L-glutamine = D-erythro-1-(imidazol-4-yl)glycerol 3-phosphate + 5-amino-1-(5-phospho-beta-D-ribosyl)imidazole-4-carboxamide + L-glutamate + H(+) [RHEA:24793]
  Location: Cytoplasm
  Function: IGPS catalyzes the conversion of PRFAR and glutamine to IGP, AICAR and glutamate. The HisF subunit catalyzes the cyclization activity that produces IGP and AICAR from PRFAR using the ammonia provided by the HisH subunit.
  Evidence for the pathway: by sequence model
Step 6 of 9: Imidazoleglycerol-phosphate dehydratase, gene hisB (Oant_0838), UniProt A6WX56, EC 4.2.1.19
  D-erythro-1-(imidazol-4-yl)glycerol 3-phosphate = 3-(imidazol-4-yl)-2-oxopropyl phosphate + H2O [RHEA:11040]
  Location: Cytoplasm
  Evidence for the pathway: by sequence model
